EC 2.1.1.304: L-tyrosine C3-methyltransferase (BRENDA)
Reaction: S-adenosyl-L-methionine + L-tyrosine = S-adenosyl-L-homocysteine + 3-methyl-L-tyrosine
Class: Transferases > Transferring one-carbon groups > Methyltransferases
Synonyms: SacF, SfmM2
MetaCyc pathways: saframycin A biosynthesis

Protein:
- Pseudomonas fluorescens [Tengg 2016]
- sfmM2 (B0CN31); Streptomyces lavendulae, Streptomyces lavendulae NRRL 11002 [Tang 2012, Fu 2009, Tengg 2016]

Natural substrates and products:
- S-adenosyl-L-methionine + L-tyrosine -> S-adenosyl-L-homocysteine + 3-methyl-L-tyrosine (the enzyme is highly selective with regard to their natural substrate. The enzyme is involved in the biosynthesis of 3'-methyltyrosine, which is the precursor of the tetrahydroisoquinoline moiety in Saframycin (antibiotic)); Streptomyces lavendulae [Tengg 2016]
- S-adenosyl-L-methionine + L-tyrosine -> S-adenosyl-L-homocysteine + 3-methyl-L-tyrosine (the enzyme is involved in biosynthesis of saframycin A, a potent antitumor antibiotic that belongs to the tetrahydroisoquinoline family); Streptomyces lavendulae, Streptomyces lavendulae NRRL 11002 [Tang 2012]
- S-adenosyl-L-methionine + L-tyrosine -> S-adenosyl-L-homocysteine + 3-methyl-L-tyrosine (the enzyme is involved in the biosynthesis of 3'-methyltyrosine, which is the precursor of the tetrahydroisoquinoline moiety in Safracin (antibiotic)); Pseudomonas fluorescens [Tengg 2016]

Substrates and products:
- activity with L-DOPA is 1% of the activity with L-tyrosine; Streptomyces lavendulae [Tengg 2016]
- activity with L-DOPA is 2% of the activity with L-tyrosine; Pseudomonas fluorescens [Tengg 2016]
- S-adenosyl-L-methionine + D-tyrosine -> S-adenosyl-L-homocysteine + 3-methyl-D-tyrosine (24% of the activity as compared to L-tyrosine); Streptomyces lavendulae [Tengg 2016]
- S-adenosyl-L-methionine + D-tyrosine -> S-adenosyl-L-homocysteine + 3-methyl-D-tyrosine (64% of the activity as compared to L-tyrosine); Pseudomonas fluorescens [Tengg 2016]
- S-adenosyl-L-methionine + L-tyrosine -> S-adenosyl-L-homocysteine + 3-methyl-L-tyrosine; Streptomyces lavendulae, Streptomyces lavendulae NRRL 11002, Pseudomonas fluorescens [Tang 2012, Tengg 2016]
- S-adenosyl-L-methionine + L-tyrosine -> S-adenosyl-L-homocysteine + 3-methyl-L-tyrosine (the enzyme is highly selective with regard to their natural substrate); Streptomyces lavendulae [Tengg 2016]

Cofactors:
- heme (a heme containing protein. The conserved motif HXXXC is crucial for heme binding. SfmD binds one molecular of heme); Streptomyces lavendulae [Fu 2009]

Function:
- physiological function (the enzyme is involved in biosynthesis of saframycin A, a potent antitumor antibiotic that belongs to the tetrahydroisoquinoline family); Streptomyces lavendulae [Tang 2012]
- physiological function (the enzyme is involved in the biosynthesis of 3'-methyltyrosine, which is the precursor of the tetrahydroisoquinoline moiety in Safracin (antibiotic)); Pseudomonas fluorescens [Tengg 2016]
- physiological function (the enzyme is involved in the biosynthesis of 3'-methyltyrosine, which is the precursor of the tetrahydroisoquinoline moiety in Saframycin (antibiotic)); Streptomyces lavendulae [Tengg 2016]

Subunits:
- x * 41800, SDS-PAGE; Streptomyces lavendulae [Tang 2012]
- x * 42000, SDS-PAGE; Streptomyces lavendulae [Tang 2012]

Molecular weight:
- 41800 Da (x * 41800, SDS-PAGE); Streptomyces lavendulae [Tang 2012]
- 42000 Da (x * 42000, SDS-PAGE); Streptomyces lavendulae [Tang 2012]

pH optimum:
- 7 (assay at); Pseudomonas fluorescens, Streptomyces lavendulae [Tengg 2016]

Temperature optimum:
- 30 °C (assay at); Pseudomonas fluorescens, Streptomyces lavendulae [Tengg 2016]

Cloning:
- expression in Escherichia coli K12; Pseudomonas fluorescens, Streptomyces lavendulae [Tengg 2016]

Names used:
- SacF; Streptomyces lavendulae, Pseudomonas fluorescens [Tang 2012, Fu 2009, Tengg 2016]
- SfmM2; Streptomyces lavendulae [Tang 2012, Fu 2009, Tengg 2016]

References:
[Tang 2012] Tang, M.C.; Fu, C.Y.; Tang, G.L. Characterization of SfmD as a heme peroxidase that catalyzes the regioselective hydroxylation of 3-methyltyrosine to 3-hydroxy-5-methyltyrosine in saframycin A biosynthesis (2012), J. Biol. Chem., 287, 5112-5121.
[Fu 2009] Fu, C.Y.; Tang, M.C.; Peng, C.; Li, L.; He, Y.L.; Liu, W.; Tang, G.L. Biosynthesis of 3-hydroxy-5-methyl-o-methyltyrosine in the saframycin/safracin biosynthetic pathway (2009), J. Microbiol. Biotechnol., 19, 439-446.
[Tengg 2016] Tengg, M.; Stecher, H.; Offner, L.; Plasch, K.; Anderl, F.; Weber, H.; Schwab, H.; Gruber-Khadjawi, M. Methyltransferases green catalysts for Friedel-Crafts alkylations (2016), ChemCatChem, 8, 1354-1360 .